Risk factors/loci and associated cellular processes identified by genome wide association studies (GWAS) involved in Alzheimer’s Disease (AD) converge to the proteostasis network
Protein Homeostasis Networks and the Use of Yeast to Guide Interventions in Alzheimer’s Disease. Sudip Dhakal, et al. Int J Mol Sci. 2020 Nov;21(21):8014. PMC7662794, Figure 1

Risk factors/loci and associated cellular processes identified by genome wide association studies (GWAS) involved in Alzheimer’s Disease (AD) converge to the proteostasis network. APP, amyloid precursor protein; PSEN1, presenilin 1; PSEN2, presenilin 2; ADAM10, ADAM metallopeptidase domain 10; CLU, clusterin; CR1, complement C3b/C4b receptor 1; ABCA7, ATP binding cassette subfamily A member 7; CD33, CD33 molecule; MS4A, membrane spanning 4-domains A; PICALM, phosphatidylinositol binding clathrin assembly protein; CD2AP, CD2 associated protein; EPHA1, EPH receptor A1; BIN1, bridging integrator 1; APOε4, apolipoprotein E4; SORL1, sortilin related receptor 1. Various risk loci have been identified by GWAS to be associated with AD. Some of these risk loci are clustered to important cellular processes in this figure to depict their relationship with the proteostasis network, highlighting its significance in AD pathology. Previous studies suggest an important role of the proteostasis network in cellular processes associated with AD, including amyloid formation pathway, immune response mechanisms, vesicle trafficking, endocytosis, and lipid metabolism.

Candidate Homo sapiens genes, from OCR of the figure and alias matching: CLU, CR1, ABCA7, CD33, APP, PSEN1, PSEN2, ADAM10, PICALM, EPHA1, SORL1, BIN1
